Crosstalk between different PRRs in antifungal immunity
Antifungal Innate Immunity: A Perspective from the Last 10 Years. Fabián Salazar, et al. J Innate Immun. 2018 Dec;10(5-6):373-397. PMC6784043, Fig. 2

Crosstalk between different PRRs in antifungal immunity. Dectin-2 and MCL can form heterodimers and amplify proinflammatory cytokine production upon Candida infection. Dectin-1 and dectin-2 can synergize to induce the NLRP3 inflammasome against Histoplasma capsulatum challenge. In addition, dectin-1 and CR3 can collaboratively trigger proinflammatory cytokine production against histoplasmosis. Fonsecaea pedrosoi activates the Mincle signaling pathway but requires costimulation with TLR ligands to induce protective immunity. Mincle can also antagonize dectin-1 signaling upon recognition of F. pedrosoi. Finally, dectin-1 and TLR2 interact in the recognition and phagocytosis of zymosan particles leading to proinflammatory cytokine production. Activatory signals are in blue, inhibitory signals are in red.

Text mining of the figure suggests these Homo sapiens genes: SYK, CARD9, NLRP3, IL1B, MYD88, IRF1, MDM2, UNK
